MNXR200833: reaction in the MetaNetX namespace

Reaction: 2 oxidized [2Fe-2S]-[ferredoxin] (MNXM1089881) + dec-9-enoyl-[ACP] (MNXM1563217) + 2 H2O (WATER) = 2 reduced [2Fe-2S]-[ferredoxin] (MNXM1089882) + decanoyl-[ACP] (MNXM1091251) + O2 (MNXM735438)
Not balanced or not checked.
Compounds:
- oxidized [2Fe-2S]-[ferredoxin] (MNXM1089881; rheaG:10000)
- dec-9-enoyl-[ACP] (MNXM1563217; rheaG:16916)
- H2O (WATER; mnx:WATER), H2O, charge 0, SMILES [H]O[H]
- reduced [2Fe-2S]-[ferredoxin] (MNXM1089882; rheaG:10001)
- decanoyl-[ACP] (MNXM1091251; rheaG:9640)
- O2 (MNXM735438; chebi:15379), O2, charge 0, SMILES O=O

The same reaction in each source database:
- Rhea 65820: decanoyl-[ACP] + 2 reduced [2Fe-2S]-[ferredoxin] + O2 + 2 H(+) = dec-9-enoyl-[ACP] + 2 oxidized [2Fe-2S]-[ferredoxin] + 2 H2O
